Protein: SPAG5 (sperm associated antigen 5)
Organism: Homo sapiens
Source: PhosphoSitePlus regulatory sites
Protein type: Cell cycle regulation
UniProt: Q96R06

Modified sites with a known effect (8):
- T111 phosphorylation: PIPQISStPKTSEEA | function: intracellular localization | note: required for SPAG5 localization to the spindle apparatus during mitosis | PMID 18055457
- S115 phosphorylation: ISSTPKTsEEAVDPL | function: activity, induced; molecular association, regulation | process: cell cycle regulation; cell growth, altered | protein binding: Securin (induced); CLASP1 (induced); SKAP55 (induced) | note: progression of mitosis; Separase activation | PMID 25009111
- S135 phosphorylation: KTIVLVPsPLGQQQD | function: intracellular localization | process: cell cycle regulation | note: localization and formation of kinetochores | PMID 27325694
- S249 phosphorylation: PSSVLWLsPSTALAA | function: intracellular localization | process: cell cycle regulation | note: localization and formation of kinetochores | PMID 27325694
- K409 ubiquitylation: QTGLVGTkHSTSETE | function: protein degradation; intracellular localization | process: cell cycle regulation; cytoskeletal reorganization | note: regulation of cell division and cytokinesis | PMID 26748699
- T937 phosphorylation: ADEEPEStPVPLLGS | function: intracellular localization | note: required for SPAG5 localization to the spindle apparatus during mitosis | PMID 18055457
- S974 phosphorylation: EESLAEMsIMTTELQ | function: intracellular localization | note: required for SPAG5 localization to the spindle apparatus during mitosis | PMID 18055457
- T978 phosphorylation: AEMSIMTtELQSLCS | function: intracellular localization | note: required for SPAG5 localization to the spindle apparatus during mitosis | PMID 18055457
